Pathway figure: Smad7 Restricts DC Responsiveness to TGFB and Their Ability to Induce Tregs
Paper: Smad7 Controls Immunoregulatory PDL2/1-PD1 Signaling in Intestinal Inflammation and Autoimmunity. Lucien P. Garo, et al. Cell Rep. ;28(13):3353-3366.e5. PMC6925592, F2
Automatic matches of the figure's words to Homo sapiens gene names (unchecked): SMAD7, ID1, FST, TGFBI, AMH, INHA, GSC, PDGFB, INHBA, ENG, TOB1, ID2, RUNX1, SOX4, BAMBI, FOXP3, EMP1, MYC, AMHR2, MECOM, CD4, MLN

Caption: (A) ELISA quantification of secreted TGF-β from Smad7fl/fl and Smad7−/− MLN CD11c+ DCs stimulated with or without TGF-β (0.5 ng/mL), for 12 h, washed, and cultured for another 48 h (n = 4).(B) Representative FACS histograms (left) and MFIs (right) of phospho-Smad2/3 in BMDCs stimulated with or without TGF-β (2 ng/mL), for 1 h (n = 6).(C) qRT-PCR (using Qiagen Mouse TGF-β Signaling Pathway RT2 Profiler PCR Array) of TGF-β and associated TGF-β signaling molecules in Smad7fl/fl and Smad7−/− CD11c+ DCs stimulated with or without TGF-β (10 ng/mL), for 10 h.(D) Representative FACS plots (left), frequencies (center), and cell counts per well (right) of Foxp3-GFP+ populations in naive CD4+ Foxp3-GFPT cells co-cultured with MLN CD11c+ DCs from Smad7fl/fl or DC-Smad7−/− mice at a 1:3 DC:T cell ratio, with or without TGF-β (0.5 ng/mL), for 4 days (n = 8).(E) Representative FACS histograms (left) and frequencies (right) of PD1 in naive CD4+ T cells co-cultured with MLN CD11c+ DCs from Smad7fl/fl or DC-Smad7−/− mice at a 1:3 DC:T cell ratio, for 18 h.(F) Representative FACS plots (left), frequencies (center), and cell counts per well (right) of Foxp3-GFP+ populations in naive CD4+Foxp3-GFP T cells co-cultured with MLN CD11c+ DCs from Smad7fl/fl or DC-Smad7−/− mice at a 1:3 DC:T cell ratio, with or without anti-TGF-β (10 μg/mL) and/or anti-PD1 (10 μg/mL), for 4 days (n = 3).(G) Representative FACS plots (left), frequencies (center), and cell counts per well (right) of Foxp3+ populations in naive CD4+ T cells from WT or PD1-deficient mice co-cultured with CD103− or CD103+ DCs from WT mice at a 1:3 DC:T cell ratio, for 3 days (n = 3).(H) Representative FACS plots (top), frequencies (bottom left), and cell counts per well (bottom right) of Foxp3-GFP+ populations in naive CD4+Foxp3-GFP T cells stimulated with or without TGF-β (0.5 ng/mL), recombinant plate-bound PDL1-Fc or PDL2-Fc (30 μg/mL), and/or anti-TGF-β (10 μg/mL), for 4 days (n = 6).MFI data reflective of (B) CD11c+ or (E) CD4+ populations and expressed as FC from Smad7fl/fl condition. Data representative of ≥3 independent experiments. Means ± SEMs. *p < 0.05, **p < 0.01, and ***p < 0.001 by unpaired t test. See also .
